fatty acid β-oxidation VI (mammalian peroxisome)

Source: MetaCyc pathway diagram

Processes:
1. a (3S)-3-hydroxyacyl-CoA => H2O + a (2E)-alk-2-enoyl-CoA
   catalysed by: MFP a [peroxisome]; FadJ; multifunctional protein MFP I [glyoxysome]; multifunctional protein MFP III; peroxisomal fatty acid β-oxidation multifunctional protein AIM1; SCEH [mitochondrion]; FadB (inhibited by tris-hydrochloride, iodoacetamide); multifunctional protein MFP II [glyoxysome]; PBE [peroxisome]
2. a (2E)-alk-2-enoyl-CoA + H2O <=> a (3R)-3-hydroxyacyl-CoA
   catalysed by: D-specific enoyl-CoA hydratase [peroxisome]; peroxisomal multifunctional enzyme type 2; DBP; (R)-specific enoyl-CoA hydratase; very-long-chain 3-hydroxyacyl-CoA dehydratase
3. a (3R)-3-hydroxyacyl-CoA + NAD+ => NADH + H+ + a 3-oxoacyl-CoA
   catalysed by: peroxisomal multifunctional enzyme type 2; DBP
4. a (3S)-3-hydroxyacyl-CoA + NAD+ => H+ + NADH + a 3-oxoacyl-CoA
   catalysed by: FadB (inhibited by iodoacetamide, tris-hydrochloride); multifunctional protein MFP I [glyoxysome]; FadJ; multifunctional protein MFP III; multifunctional protein MFP II [glyoxysome]; HCDH [mitochondrion]; MFP a [peroxisome]; peroxisomal fatty acid β-oxidation multifunctional protein MFP2; FadB; PBE [peroxisome]; 3-hydroxy-2-methylbutyryl-CoA dehydrogenase subunit
5. a 3-oxoacyl-CoA + coenzyme A <=> a 2,3,4-saturated fatty acyl CoA + acetyl-CoA
   catalysed by: T1; NSL-TP [peroxisome]; peroxisomal 3-ketoacyl-CoA thiolase; 3-ketoacyl-CoA thiolase 2, peroxisomal; FadI; trifunctional enzyme beta subunit, mitochondrial precursor [mitochondrion]; FadA (inhibited by tris, N-ethylmaleimide, iodoacetamide); 3-ketoacyl-CoA thiolase / 3-oxoacyl CoA thiolase; PcaF; FadA
6. coenzyme A + ATP + a 2,3,4-saturated fatty acid => diphosphate + AMP + a 2,3,4-saturated fatty acyl CoA
   catalysed by: LACS 6; FadD (needs or is activated by Mg2+) (inhibited by thiocyanate, perchlorate); FATP-2 [peroxisomal membrane]; LACS 4; long-chain acyl-CoA synthetase 7 [peroxisome]; LACS 5; long-chain acyl-CoA synthetase 6 [peroxisome]; medium-chain acyl-CoA synthetase [peroxisomal membrane]; LACS 3; long-chain-fatty-acid--CoA ligase 1; hBG1; FadK [plasma membrane]; long-chain acyl-CoA synthetase 8 ACSBG2
7. O2 + a 2,3,4-saturated fatty acyl CoA => a (2E)-alk-2-enoyl-CoA + hydrogen peroxide
   catalysed by: acyl coA dehydrogenase; ACX1; AT1G06290 [peroxisome]; fatty-acyl coenzyme A oxidase [peroxisome] (needs or is activated by oleate [peroxisome]); fatty-acyl coenzyme A oxidase [peroxisome]; AOX [peroxisome]; ACX4; peroxisomal acyl-coenzyme A oxidase 2 [peroxisome]; AT5G65110

Identifier: PWY66-391
